Automatic matches of the figure's words to Homo sapiens gene names (unchecked): MCL1, SELP, TAGLN2, CD44, MIR181A1

Caption: Interaction network of top candidates, cell processes, and radiation(A) Protein network of the top candidates identified in this study, enriched cell processes, and the term “Radiation” as treatment was obtained using Pathway Studio software. The top 13 candidates include the top 6 entities for early dysfunction (has-miR-10b-5hashsa-miR-5582-3p, has1, hsa-miR-181c-5p, RTN4, and SELP), the top 4 entities for late dysfunction (fumarate, adenosine monophosphate, hsa-miR-181a, and CD44), and the top 2 entities for intermediate patterns (TAGLN2 and SERPINE1). CDKN2A, target of miR10B, is also included in the list of top candidates.(B and C) Same network where candidate entities are identified according to their level of expression compared with nonirradiated cells (red: increased expression, blue: decreased expression) in the early (0.5–7 days) (B) and late (14–21 days) (C) time points following irradiation.
Paper: Deep models of integrated multiscale molecular data decipher the endothelial cell response to ionizing radiation. Ian Morilla, et al. iScience. 2022 Jan 21;25(1):103685. PMC8786676, F6
Pathway figure: Deep models of integrated multiscale molecular data decipher the endothelial cell response to ionizing radiation
